Ipo5 (MGI:MGI:1917822)
GO-CAM causal activity model. Organism: Mus musculus.

Annotated activities:
- Ipo5 has protein binding; input Rabl2; occurs in testis [physical interaction: PMID 23055941]
- Ipo5 has protein binding; input Ran [physical interaction: PMID 11809816]